SLC25A13 (Homo sapiens): relations recorded in Recon X
Pathway Commons derived these pairs by rule from the database's reactions. Any PMIDs belong to those reactions, and may not test the pair.

SLC25A13 catalyses a step that follows the step catalysed by ABAT [PMID 7721088, 10407778, 14598172, 15304357]; ACO1 [PMID 8087205, 14598172]; ACO2 [PMID 8087205, 14598172]; ACSS1 [PMID 1286669, 2211729, 14598172]; ACSS2 [PMID 1286669, 2211729, 14598172]; ACY3 [PMID 8252036, 14598172]; ALDH4A1 [PMID 454616, 2088925, 8621661, 9700195, 14598172, 15663181]; ASNS [PMID 2564390, 2886907, 10369257, 10642534, 11566871, 12602510 and 5 more]; ASRGL1 [PMID 11984834, 14598172]; BCAT1 [PMID 6933702, 9165094, 10369257, 10642534, 11566871, 12602510 and 6 more]; BCAT2 [PMID 6933702, 9165094, 14598172]; CAD [PMID 2565865, 4684686, 8619816, 10369257, 10642534, 11566871 and 6 more]; CDO1 [PMID 14514920, 14598172]; CTPS2 [PMID 10369257, 10642534, 10899599, 11566871, 12602510, 14598172 and 6 more]; FTCD [PMID 7901203, 10369257, 10642534, 10773664, 11566871, 12602510 and 6 more]; GFPT1 [PMID 1460020, 10198162, 10369257, 10642534, 11566871, 11842094 and 7 more]; GFPT2 [PMID 1460020, 10198162, 10369257, 10642534, 11566871, 11842094 and 7 more]; GLUD2 [PMID 3368458, 12324473, 14598172]; GMPS [PMID 7706277, 8089153, 10369257, 10642534, 11566871, 12602510 and 6 more]; GOT1 [PMID 2225456, 2241899, 3346220, 6930651, 7113743, 10369257 and 11 more]; GOT2 [PMID 754189, 1973834, 3346220, 4052435, 6930651, 10369257 and 14 more]; GPT [PMID 11863375, 14598172]; GPT2 [PMID 11863375, 14598172]; HACD1 [PMID 8602861, 8661012, 10395894, 10721716, 14598172, 15489334]; HACD2 [PMID 8602861, 8661012, 10395894, 10721716, 14598172, 15489334].
SLC25A13 catalyses a step that follows the step catalysed by HIBCH [PMID 1968061, 14598172]; KYAT1 [PMID 8908429, 10559215, 10756023, 13357462, 14598172, 15016471]; NADSYN1 [PMID 10369257, 10642534, 11566871, 12547821, 12602510, 14598172 and 4 more]; NME1 [PMID 1968061, 3511062, 14598172]; NME1-NME2 [PMID 1968061, 3511062, 14598172]; NME2 [PMID 1968061, 3511062, 14598172]; NME3 [PMID 1968061, 3511062, 14598172]; NME4 [PMID 1968061, 3511062, 14598172]; NME5 [PMID 1968061, 3511062, 14598172]; NME6 [PMID 1968061, 3511062, 14598172]; NME7 [PMID 1968061, 3511062, 14598172]; OAT [PMID 9514741, 14598172]; OPLAH [PMID 9516961, 9751079, 10369257, 10642534, 11566871, 12602510 and 5 more]; PAICS [PMID 14598172]; PKLR [PMID 1968061, 3511062, 14598172]; PKM [PMID 1968061, 3511062, 14598172]; PPAT [PMID 762062, 4348202, 4726295, 8106516, 8380692, 9108165 and 10 more]; SLC1A1 [PMID 10369257, 10642534, 11242046, 11566871, 12602510, 14530974 and 7 more]; SLC1A2 [PMID 10369257, 10642534, 11242046, 11566871, 12602510, 14530974 and 8 more]; SLC1A4 [PMID 11824937, 14502423, 14598172]; SLC1A6 [PMID 10369257, 10642534, 11242046, 11566871, 12602510, 14530974 and 7 more]; SLC1A7 [PMID 10369257, 10642534, 11242046, 11566871, 12602510, 14530974 and 7 more]; SLC25A12 [PMID 14598172]; SLC25A18 [PMID 14598172]; SLC25A20 [PMID 10823827, 14598172].
SLC25A13 catalyses a step that follows the step catalysed by SLC25A22 [PMID 14598172]; TAT [PMID 1973834, 10369257, 10642534, 11566871, 12602510, 14598172 and 7 more].
SLC25A13 catalyses a step that precedes the step catalysed by ABAT [PMID 7721088, 10407778, 14598172, 15304357]; ACO1 [PMID 8087205, 14598172]; ACO2 [PMID 8087205, 14598172]; ACSS1 [PMID 1286669, 2211729, 14598172]; ACSS2 [PMID 1286669, 2211729, 14598172]; ADSS2 [PMID 1592113, 10369257, 10642534, 11566871, 12602510, 14598172 and 5 more]; ALDH18A1 [PMID 10037775, 10369257, 10642534, 11566871, 12602510, 14598172 and 4 more]; ALDH4A1 [PMID 454616, 2088925, 14598172, 15663181]; ASNS [PMID 2564390, 2886907, 10369257, 10642534, 11566871, 12602510 and 5 more]; BCAT1 [PMID 6933702, 9165094, 14598172]; BCAT2 [PMID 6933702, 9165094, 14598172]; CAD [PMID 2565865, 2995985, 4684686, 8619816, 10369257, 10642534 and 7 more]; FPGS [PMID 1409616, 8662720, 10369257, 10642534, 10777604, 11566871 and 6 more]; GAD1 [PMID 1924293, 8088791, 14598172]; GAD2 [PMID 1924293, 8088791, 14598172]; GCLC [PMID 14598172]; GCLM [PMID 14598172]; GLUD2 [PMID 3368458, 12324473, 14598172]; GLUL [PMID 14598172]; GOT1 [PMID 2225456, 2241899, 3346220, 6930651, 7113743, 10369257 and 10 more]; GOT2 [PMID 754189, 1973834, 3346220, 4052435, 6930651, 10369257 and 11 more]; GPT [PMID 11863375, 14598172]; GPT2 [PMID 11863375, 14598172]; HIBCH [PMID 1968061, 14598172]; KYAT1 [PMID 8908429, 10559215, 10756023, 14598172].
SLC25A13 catalyses a step that precedes the step catalysed by LGSN [PMID 14598172]; NAGS [PMID 10369257, 10642534, 11566871, 12459178, 12602510, 14598172 and 5 more]; NME1 [PMID 1968061, 3511062, 14598172]; NME1-NME2 [PMID 1968061, 3511062, 14598172]; NME2 [PMID 1968061, 3511062, 14598172]; NME3 [PMID 1968061, 3511062, 14598172]; NME4 [PMID 1968061, 3511062, 14598172]; NME5 [PMID 1968061, 3511062, 14598172]; NME6 [PMID 1968061, 3511062, 14598172]; NME7 [PMID 1968061, 3511062, 14598172]; OAT [PMID 1737786, 6819292, 9514741, 10369257, 10642534, 11566871 and 6 more]; PAICS [PMID 2183217, 10369257, 10642534, 11566871, 12602510, 14598172 and 6 more]; PKLR [PMID 1968061, 3511062, 14598172]; PKM [PMID 1968061, 3511062, 14598172]; PSAT1 [PMID 12633500, 14598172]; SLC17A6 [PMID 11432869, 12811560, 14598172, 15383652]; SLC17A7 [PMID 11432869, 12811560, 14598172, 15383652]; SLC17A8 [PMID 11432869, 12811560, 14598172, 15383652]; SLC25A12 [PMID 14598172]; SLC25A18 [PMID 14598172]; SLC25A22 [PMID 14598172]; SLC3A2 [PMID 14598172, 14770310]; SLC7A11 [PMID 14598172, 14770310]; TAT [PMID 1973834, 14598172].
SLC25A13 controls transport of the chemical 3-sulfino-L-alanine(1-) [PMID 14598172]; L-aspartate(1-) [PMID 10369257, 10642534, 11566871, 12602510, 14598172, 19641205 and 3 more]; L-glutamate(1-) [PMID 10369257, 10642534, 11566871, 12602510, 14598172, 19641205 and 3 more].